Organism: Homo sapiens
Source: miRTarBase
Content: experimentally tested microRNA to target interactions; genes are those of the organism named

Weak evidence from HITS-CLIP, PMID 23313552 (1):
- SPIN4 (spindlin family member 4)

Weak evidence from HITS-CLIP, PMID 23824327 (6):
- C3orf36 (chromosome 3 putative open reading frame 36)
- CEP89 (centrosomal protein 89)
- PALLD (palladin, cytoskeletal associated protein)
- PNPLA3 (patatin like domain 3, 1-acylglycerol-3-phosphate O-acyltransferase)
- TRIM14 (tripartite motif containing 14)
- ZBTB7A (zinc finger and BTB domain containing 7A)

Weak evidence from PAR-CLIP, PMID 20371350 (2):
SIX4, HSPB6

Weak evidence from PAR-CLIP, PMID 21572407 (1):
VKORC1L1

Weak evidence from PAR-CLIP, PMID 22012620 (1):
UBE2D4

Weak evidence from PAR-CLIP, PMID 22100165 (1):
LEPROTL1

Weak evidence from PAR-CLIP, PMID 23446348 (1):
- AP2B1 (adaptor related protein complex 2 subunit beta 1)

Weak evidence from PAR-CLIP, PMID 23592263 (10):
CHAC1, FXR1, G3BP2, LPP, NDUFA2, RAB30, RPUSD2, STK17B, UBE2F, VCL

Weak evidence from PAR-CLIP, PMID 24398324 (1):
- SMCR8 (SMCR8-C9orf72 complex subunit)

Weak evidence from PAR-CLIP, PMID 26701625 (3):
SGMS1 MECP2 PEA15

Weak evidence from PAR-CLIP, PMID 27292025 (2):
H2BC12, STC2

microRNA: hsa-miR-656-5p
